EC 3.1.3.3, phosphoserine phosphatase (SABIO-RK enzyme)
Other names: O-phosphoserine phosphohydrolase
Class: Hydrolases > Acting on ester bonds > Phosphoric monoester hydrolases

Reactions measured:
- H2O + O-Phospho-L-serine <-> Phosphate + L-Serine
- H2O + D-O-Phosphoserine <-> Phosphate + D-Serine